Possible Homo sapiens genes, matched automatically to the figure's text: FUT1, HSPA8, HK2, KCNA5, KIF2A, KLK2, HOOK2, PKM, PKLR

Caption: The potential mechanism of action of TBG096. TBG096 promotes neurogenesis and regulates the Hsc70 signaling pathway to exert NGF-mimic activity and produce anti-AD effects in AD mice
Paper: TBG096 Ameliorates Memory Deficiency in AD Mouse Model via Promoting Neurogenesis and Regulation of Hsc70/HK2/PKM2/LAMP2A Signaling Pathway. Danni Chen, et al. Int J Mol Sci. 2025 Mar;26(6). PMC11943016, F7
Pathway figure: Potential mechanism of action of TBG096
